Candidate Homo sapiens genes, from OCR of the figure and alias matching: FOXO3, MIR34A, MAP4K4, MIR454, MIR20B, HDAC2, SREBF1, GPT2, FASN, MSMO1

Caption: A transcriptional and post-transcriptional regulatory system mediating the hepatic metabolic switch in chickens. A delayed feeding regime to retard the metabolic switch in broilers uncovered a complex transcriptional and post-transcriptional hepatic regulatory system which is triggered by nutritional/physiological cues to facilitate the metabolic transition in peri-hatch chickens. Red molecules have higher levels in broiler chicks with delayed access to feed for 48 h post-hatching compared to their fed from hatch counterparts and green molecules had lower levels in delayed fed chicks. Pathway was created using Ingenuity Pathway Analysis.
Paper: Delayed Feeding Alters Transcriptional and Post-Transcriptional Regulation of Hepatic Metabolic Pathways in Peri-Hatch Broiler Chicks. Julie A. Hicks, et al. Genes (Basel). 2019 Apr;10(4):272. PMC6523616, F8
Pathway figure: A transcriptional and post-transcriptional regulatory system mediating the hepatic metabolic switch in chickens
